Tyrosine-protein kinase STYK1 (gene STYK1, UniProt Q6J9G0, HMDBP01497, locus 12p13.2); also called Novel oncogene with kinase domain, Protein PK-unique, Serine/threonine/tyrosine kinase 1

Organism: Homo sapiens
Type: enzyme
EC: 2.7.10.2
Location: Membrane; Single-pass membrane protein (Potential)
General function: Involved in protein kinase activity
Specific function: Probable tyrosine protein-kinase, which has strong transforming capabilities on a variety of cell lines. When overexpressed, it can also induce tumor cell invasion as well as metastasis in distant organs. May act by activating both MAP kinase and phosphatidylinositol 3'-kinases (PI3K) pathways
Domains: Pkinase_Tyr (PF07714)

Associated metabolites:
Adenosine triphosphate; ADP

Gene Ontology:
Component: integral to membrane; intrinsic to membrane; membrane part; cell part
Function: protein kinase activity; protein tyrosine kinase activity; protein binding; atp binding; adenyl ribonucleotide binding; adenyl nucleotide binding; purine nucleoside binding; nucleoside binding; kinase activity; transferase activity, transferring phosphorus-containing groups; transferase activity; binding; catalytic activity
Process: protein amino acid phosphorylation; phosphorylation; phosphate metabolic process; phosphorus metabolic process; cellular metabolic process; metabolic process

References:
PMID 14702039, PMID 15489334, PMID 17974005, PMID 17344846, PMID 12841579, PMID 15150103, PMID 17298854